Subunit: OPRD1
Organism: Homo sapiens

Complexes listed under this subunit:
- OPRD1 x2 [PDB; PDB:4rwd, PDB:6pt2, PDB:6pt3, PDB:4rwa]